PER3 (period homolog 3 (Drosophila))
Signalling relations curated in SPIKE. Organism: Homo sapiens.

- Member of: PERiods (family)
- Interacts with: JUN [PMID 18382288]; MITF [PMID 14706856, 17516925]; PAX3 [PMID 10938265, 10942418, 10982026, 11032856, 12668617]; ARMCX3 [PMID 19304657]; SOX6 [PMID 17084361, 18703590]; CSNK1E (IP) [PMID 16189514]; OLIG1 [PMID 18160645]; SP1 [PMID 15523643, 16623715]; SOX5 [PMID 17084361, 18703590]; HES5 [PMID 17006542]; PER1 (IP) [PMID 16189514]; CDKN1B [PMID 15523643, 16623715]; UBE2I [PMID 16494873]; SUMO1 [PMID 16494873]; NFATC3 [PMID 19179536]; EGR2 [PMID 11734543, 17325040, 18634568, 19487693]; OLIG2 [PMID 18160645]; CSNK1D (IP) [PMID 16189514]; EDNRB [PMID 16650841]; CRY1 (IP) [PMID 10531061, 16189514]; POU3F2 [PMID 16311519]; POU3F1 [PMID 16311519]